Organism: Homo sapiens
Category: Metabolite Pathway / Metabolic

Description:
Bethanidine is a drug that is not metabolized by the human body as determined by current research and biotransformer analysis. Bethanidine passes through the liver and is then excreted from the body mainly through the kidney.

Proteins:
Solute carrier organic anion transporter family member 1B1 (SLCO1B1, Q9Y6L6)

Compounds and other labels in the diagram:
Bethanidine; Liver

References:
PMID 29126136, PMID 10358072, PMID 10601278, PMID 10644574

Pathway: Bethanidine Drug Metabolism (SMP0130701, PW132369)